L-arginine biosynthesis I (via L-ornithine) (MetaCyc pathway; reactions matched in BKMS-react)

1. ATP + L-citrulline + L-aspartate = AMP + diphosphate + 2-(Nomega-L-arginino)succinate
   enzyme: argininosuccinate synthase (EC 6.3.4.5) [Homo sapiens ASS1; Mus musculus Ass1; Saccharomyces cerevisiae S288C ARG1; Escherichia coli K-12 argG; Arabidopsis thaliana At4g24830; Bacillus subtilis subsp. subtilis str. 168 argG]
   note: natural substrates
   ids: KEGG R01954; MetaCyc ARGSUCCINSYN-RXN; SABIO-RK 572; BRENDA BR142,BS408483
2. 2 ATP + L-glutamine + hydrogencarbonate + H2O = 2 ADP + phosphate + L-glutamate + carbamoyl phosphate
   enzyme: carbamoyl-phosphate synthase (ammonia) (EC 6.3.4.16) [Homo sapiens CPS1, CAD; Mus musculus Cps1, Cad; Saccharomyces cerevisiae S288C CPA2, URA2; Escherichia coli K-12 carB; Arabidopsis thaliana CARB; Bacillus subtilis subsp. subtilis str. 168 pyrAB, carB]; carbamoyl-phosphate synthase (glutamine-hydrolysing) (EC 6.3.5.5) [Homo sapiens CAD; Mus musculus Cad; Saccharomyces cerevisiae S288C CPA1, CPA2, URA2; Escherichia coli K-12 carA, carB; Arabidopsis thaliana CARA, CARB; Bacillus subtilis subsp. subtilis str. 168 pyrAA, pyrAB, carA, carB]
   note: multi-step reaction (see R00256+R10948+R10949+R01395); natural substrates, multi-step reaction
   ids: KEGG R00575; MetaCyc CARBPSYN-RXN; SABIO-RK 203; BRENDA BR152
3. carbamoyl phosphate + L-ornithine = phosphate + L-citrulline
   enzyme: ornithine carbamoyltransferase (EC 2.1.3.3) [Homo sapiens OTC; Mus musculus Otc; Saccharomyces cerevisiae S288C ARG3; Escherichia coli K-12 argI, argF; Arabidopsis thaliana OTC; Bacillus subtilis subsp. subtilis str. 168 argF]; putrescine carbamoyltransferase (EC 2.1.3.6); agmatine deiminase (EC 3.5.3.12) [Arabidopsis thaliana AIH]
   note: natural substrates
   ids: KEGG R01398; MetaCyc ORNCARBAMTRANSFER-RXN; SABIO-RK 98; BRENDA BR43950,BS140887
4. 2-(Nomega-L-arginino)succinate = fumarate + L-arginine
   enzyme: argininosuccinate lyase (EC 4.3.2.1) [Homo sapiens ASL; Mus musculus Asl; Saccharomyces cerevisiae S288C ARG4; Escherichia coli K-12 argH; Arabidopsis thaliana At5g10920; Bacillus subtilis subsp. subtilis str. 168 argH]; adenylosuccinate lyase (EC 4.3.2.2) [Homo sapiens ADSL; Mus musculus Adsl; Saccharomyces cerevisiae S288C ADE13; Escherichia coli K-12 purB; Bacillus subtilis subsp. subtilis str. 168 purB]
   note: natural substrates
   ids: KEGG R01086; MetaCyc ARGSUCCINLYA-RXN; SABIO-RK 573; BRENDA BR3431
Gene names in square brackets are Swiss-Prot proteins with that EC number.